Category: Symptomatic Generalized Epilepsy
Organism: Homo sapiens
Source: DisGeNet, disease

Members (4):
1. CACNB4, CHRNA7, JRK, SCN1A